Reaction: (1R,2S,4S)-Neoiso-dihydrocarveol <-> (1R,4S)-Iso-dihydrocarvone (SABIO-RK)